Organism: Chloroflexus aurantiacus (strain ATCC 29364 / DSM 637 / Y-400-fl)

Sub-pathway: N-formimidoyl-L-glutamate from L-histidine
Step 1 of 3: Histidine ammonia-lyase, gene hutH (Chy400_1064), UniProt B9LLY0, EC 4.3.1.3
  L-histidine = trans-urocanate + NH4(+) [RHEA:21232]
  Location: Cytoplasm
  Evidence for the pathway: by sequence model

Pathway: L-histidine degradation into L-glutamate (amino-acid degradation) in Chloroflexus aurantiacus (strain ATCC 29364 / DSM 637 / Y-400-fl).
